GRK6, G protein-coupled receptor kinase 6 (Homo sapiens)

Lipid-related gene in the LIPID MAPS Proteome Database (LMP002861). Gene ID 2870. UniProt P43250.

Synonyms: GPRK6
Alternate names: G protein-coupled receptor kinase 6
Map Location: 5q35
EC Number: 2.7.11.16
Summary: This gene encodes a member of the guanine nucleotide-binding protein (G protein)-coupled receptor kinase subfamily of the Ser/Thr protein kinase family. The protein phosphorylates the activated forms of G protein-coupled receptors thus initiating their deactivation. Several transcript variants encoding different isoforms have been described for this gene. [provided by RefSeq, Jul 2008]
Catalytic Activity: ATP + [G-protein-coupled receptor] = ADP + [G- protein-coupled receptor] phosphate.
Function: Specifically phosphorylates the activated forms of G protein-coupled receptors. Such receptor phosphorylation initiates beta-arrestin-mediated receptor desensitization, internalization, and signaling events leading to their desensitization. Seems to be involved in the desensitization of D2-like dopamine receptors in striatum and chemokine receptor CXCR4 which is critical for CXCL12-induced cell chemotaxis (By similarity). Phosphorylates rhodopsin (RHO) (in vitro) and a non G-protein-coupled receptor: LRP6 during Wnt signaling (in vitro). {ECO
Ptm: It is uncertain whether palmitoylation is on Cys-561 and/or Cys-562 and/or Cys-565.
Similarity: Belongs to the protein kinase superfamily. AGC Ser/Thr protein kinase family. GPRK subfamily.
Similarity: Contains 1 AGC-kinase C-terminal domain.
Similarity: Contains 1 protein kinase domain.
Similarity: Contains 1 RGS domain. {ECO
Subcellular Location: Membrane; Lipid-anchor.
Tissue Specificity: Widely expressed.
KEGG pathways: Endocytosis; Morphine addiction
GO function: ATP binding (IEA)
GO process: regulation of G-protein coupled receptor protein signaling pathway (TAS); termination of G-protein coupled receptor signaling pathway (IEA); Wnt signaling pathway (IEA)
GO component: membrane (IDA); FG-protein coupled receptor kinase activity (IEA)
Domains: AGC-kinase, C-terminal; GPCR kinase; Protein kinase, ATP binding site; Protein kinase domain; Protein kinase-like domain; Regulat_G_prot_signal_superfam; Serine/threonine/dual specificity protein kinase, catalytic domain; Serine/threonine-protein kinase, active site